Pathway figure: Regulation of flowering time in Arabidopsis
Paper: SWR1 Chromatin Remodeling Complex: A Key Transcriptional Regulator in Plants. Mohammad Aslam, et al. Cells. 2019 Dec;8(12):1621. PMC6952815, F2

Caption: Regulation of flowering time in Arabidopsis. FLOWERING LOCUS C (FLC), plays a key role in flowering time induction by acting as a repressor of flowering. The expression of FLC is regulated by FRIGIDA, vernalization, autonomous pathways, and SWR1-C. FLC restricts flowering by directly repressing the key genes responsible for flowering including FLOWERING LOCUS T (FT), FD, and SUPPRESSOR OF OVEREXPRESSION OF CONSTANS 1 (SOC1). The vernalization pathway promotes flowering in response to the prolonged exposure to cold temperature by turning off the FLC. Flowering can also be induced by age, photoperiod, and Gibberellic acid (GA). The photoperiod promotes flowering in response to day length. Additionally, miR156/miR172 also play a critical function in phase change by targeting the transcription factors SQUAMOSA PROMOTER BINDING PROTEIN-LIKE (SPL) and APETALA2 (AP2) like genes.
